A drug group

Class
* Musculo-skeletal system agent

Name of this drug group: Osteoporosis agent
KEGG drug group DG03232

Members
* Bisphosphonate
* DG00780  Etidronic acid
* D02373  Etidronic acid (USAN/INN)
* D00314  Etidronate disodium (JP19/USP)  <JP>
* DG00781  Clodronic acid
* D03545  Clodronic acid (USAN/INN)
* D03544  Clodronate disodium (USAN); Sodium clodronate hydrate (JAN)
* D07720  Clodronic acid disodium salt
* DG00782  Pamidronic acid
* D07281  Pamidronic acid (INN)
* D00941  Pamidronate disodium (USP); Pamidronate disodium hydrate (JAN)  <JP/US>
* DG00783  Alendronic acid
* D07119  Alendronic acid (INN)
* D00939  Alendronate sodium (USP); Alendronate sodium hydrate (JP19)  <JP/US>
* DG00784  Tiludronic acid
* D08599  Tiludronic acid (INN)
* D02285  Tiludronate disodium (USAN)
* DG00785  Ibandronic acid
* D08056  Ibandronic acid (INN)
* D04486  Ibandronate sodium (USAN); Ibandronate sodium hydrate (JAN)  <JP/US>
* DG00786  Risedronic acid
* D08484  Risedronic acid (INN)
* D00942  Risedronate sodium (USP)
* D03234  Sodium risedronate hydrate (JP19)  <JP/US>
* D11570  Risedronate sodium monohydrate  <US>
* DG00787  Zoledronic acid
* D08689  Zoledronic acid (INN)
* D01968  Zoledronic acid (USAN); Zoledronic acid hydrate (JAN)  <JP/US>
* D06378  Zoledronate disodium (USAN)
* D06379  Zoledronate trisodium (USAN)
* D10515  Zoledronic acid hemipentahydrate (JAN)
* D09198  Minodronic acid hydrate (JAN)  <JP>
* DG01266  Incadronic acid
* D08073  Incadronic acid (INN)
* D07123  Incadronate disodium hydrate (JAN)
* DG01599  Medronic acid
* D04887  Medronic acid (USAN)
* D04886  Medronate disodium (USAN)
* D03188  Butedronate tetrasodium (USAN)
* D05497  Piridronate sodium (USAN)
* D03684  Denosumab (USAN); Denosumab (genetical recombination) (JAN); Denosumab (genetical recombination) [Denosumab biosimilar 1] (JAN); Denosumab (genetical recombination) [Denosumab biosimilar 2] (JAN); Denosumab (genetical recombination) [Denosumab biosimilar 3] (JAN); Denosumab (genetical recombination) [Denosumab biosimilar 4] (JAN); Denosumab (genetical recombination) [Denosumab biosimilar 5] (JAN)  <JP/US>
* D01338  Ipriflavone (JP19/INN)
* D00105  Estradiol (JAN/USP/INN)  <JP/US>
* D00185  Estriol (JP19/USP)  <JP>
* Raloxifene
* D08465  Raloxifene (INN)
* D02217  Raloxifene hydrochloride (JAN/USP)  <JP/US>
* D10606  Raloxifene hydrochloride hydrate (JAN)  <JP>
* D03062  Bazedoxifene acetate (JAN/USAN)  <JP>
* Teriparatide
* D06078  Teriparatide (USP/INN); Teriparatide (genetical recombination) (JAN); Teriparatide (genetical recombination) [Teriparatide biosimilar 1] (JAN)  <JP/US>
* D03358  Teriparatide acetate (JAN)  <JP>
* D06546  Teriparatide acetate (USAN)  <US>
* Abaloparatide
* D10885  Abaloparatide (USAN/INN)  <US>
* D11563  Abaloparatide acetate (JAN)  <JP>
* D03287  Elcatonin (JP19/INN)  <JP>
* D00249  Calcitonin salmon (JP19/USP/INN)  <US>
* D00937  Calcium phosphate, dihydrate, dibasic (USP); Dibasic calcium phosphate hydrate (JP19)  <JP>
* D01518  Alfacalcidol (JAN/INN)  <JP>
* D00129  Calcitriol (JAN/USP/INN)  <JP/US>
* D01375  Methenolone acetate (USAN); Metenolone acetate (JP19)  <JP>
* D10156  Romosozumab (USAN); Romosozumab (genetical recombination) (JAN)  <JP/US>
* D00100  Menatetrenone (JP19/INN)  <JP>
* D10841  Alendronic acid and colecalciferol  <US>
* D04454  Testosterone enanthate and estradiol valerate  <JP>
* D09187  Estradiol and levonorgestrel  <JP/US>
* D01598  Calcium L-aspartate hydrate (JAN)  <JP>
* D07578  Eldecalcitol (JAN/INN)  <JP>
